Reaction: H+ + NADPH + Cobalt-precorrin 6 <-> NADP+ + Cobalt-dihydro-precorrin 6 (SABIO-RK)